EC 4.1.1.37: uroporphyrinogen decarboxylase (part 2 of 2)

Other names: uroporphyrinogen-III carboxy-lyase; uroporphyrinogen III decarboxylase
Class: Lyases (EC 4.-.-.-) > Carbon-carbon lyases (EC 4.1.-.-) > Carboxy-lyases (EC 4.1.1.-)
Reaction catalysed:
- uroporphyrinogen III + 4 H(+) = coproporphyrinogen III + 4 CO2
Rhea reactions: uroporphyrinogen III + 4 H(+) = coproporphyrinogen III + 4 CO2 (RHEA:19865)
Comments:
- Acts on a number of porphyrinogens.
Pathways recorded on its proteins:
- Porphyrin-containing compound metabolism; protoporphyrin-IX biosynthesis; coproporphyrinogen-III from 5-aminolevulinate (514)
- Porphyrin-containing compound metabolism; chlorophyll biosynthesis (2)

- Mycobacterium bovis (strain BCG / Pasteur 1173P2): hemE (A1KM16)
- Mycobacterium bovis (strain BCG / Tokyo 172 / ATCC 35737 / TMC 1019): hemE (C1AFD7)
- Mycobacterium leprae (strain Br4923): hemE (B8ZQX2)
- Mycobacterium leprae (strain TN): hemE (P46809)
- Mycobacterium marinum (strain ATCC BAA-535 / M): hemE (B2HM23)
- Mycobacterium sp. (strain JLS): hemE (A3PYL0)
- Mycobacterium sp. (strain KMS): hemE (A1UF48)
- Mycobacterium tuberculosis (strain ATCC 25177 / H37Ra): hemE (A5U630)
- Mycobacterium tuberculosis (strain ATCC 25618 / H37Rv): hemE (P9WFE1)
- Mycobacterium tuberculosis (strain CDC 1551 / Oshkosh): hemE (P9WFE0)
- Mycobacterium ulcerans (strain Agy99): hemE (A0PT34)
- Mycolicibacterium gilvum (strain PYR-GCK) (Mycobacterium gilvum (strain PYR-GCK)): hemE (A4TCS1)
- Mycolicibacterium paratuberculosis (strain ATCC BAA-968 / K-10) (Mycobacterium paratuberculosis): hemE (Q73W61)
- Mycolicibacterium smegmatis (strain ATCC 700084 / mc(2)155) (Mycobacterium smegmatis): hemE (A0QW23)
- Mycolicibacterium vanbaalenii (strain DSM 7251 / JCM 13017 / BCRC 16820 / KCTC 9966 / NRRL B-24157 / PYR-1) (Mycobacterium vanbaalenii): hemE (A1T7Z4)
- Myxococcus xanthus (strain DK1622): hemE (Q1D1F0)
- Nautilia profundicola (strain ATCC BAA-1463 / DSM 18972 / AmH): hemE (B9L8M1)
- Neisseria gonorrhoeae (strain ATCC 700825 / FA 1090): hemE (Q5F9N1)
- Neisseria gonorrhoeae (strain NCCP11945): hemE (B4RK59)
- Neisseria meningitidis serogroup A / serotype 4A (strain DSM 15465 / Z2491): hemE (Q9JV52)
- Neisseria meningitidis serogroup B (strain ATCC BAA-335 / MC58): hemE (Q9K041)
- Neisseria meningitidis serogroup C (strain 053442): hemE (A9M3L2)
- Neisseria meningitidis serogroup C / serotype 2a (strain ATCC 700532 / DSM 15464 / FAM18): hemE (A1KT40)
- Nicotiana tabacum (Common tobacco): DCUP (Q42967)
- Nitratiruptor sp. (strain SB155-2): hemE (A6Q291)
- Nitrobacter hamburgensis (strain DSM 10229 / NCIMB 13809 / X14): hemE (Q1QJ95)
- Nitrosococcus oceani (strain ATCC 19707 / BCRC 17464 / JCM 30415 / NCIMB 11848 / C-107): hemE (Q3J6U6)
- Nitrosomonas europaea (strain ATCC 19718 / CIP 103999 / KCTC 2705 / NBRC 14298): hemE (Q82X50)
- Nitrosomonas eutropha (strain DSM 101675 / C91 / Nm57): hemE (Q0AIF1)
- Nitrosospira multiformis (strain ATCC 25196 / NCIMB 11849 / C 71): hemE (Q2YB59)
- Nocardia farcinica (strain IFM 10152): hemE (Q5YTA5)
- Nocardioides sp. (strain ATCC BAA-499 / JS614): hemE (A1SMY9)
- Nostoc punctiforme (strain ATCC 29133 / PCC 73102): hemE (B2J9R9)
- Nostoc sp. (strain PCC 7120 / SAG 25.82 / UTEX 2576): hemE (Q8YQC4)
- Novosphingobium aromaticivorans (strain ATCC 700278 / DSM 12444 / CCUG 56034 / CIP 105152 / NBRC 16084 / F199): hemE (Q2GC56)
- Oceanobacillus iheyensis (strain DSM 14371 / CIP 107618 / JCM 11309 / KCTC 3954 / HTE831): hemE (Q8ERY0)
- Orientia tsutsugamushi (strain Boryong) (Rickettsia tsutsugamushi): hemE (A5CDS4)
- Orientia tsutsugamushi (strain Ikeda) (Rickettsia tsutsugamushi): hemE (B3CR66)
- Oryza sativa subsp. japonica (Rice): Os01g0622300 (Q9AXB0), Os03g0337600 (Q10LR9)
- Ovis aries (Sheep): UROD (Q8HY31)
- Paraburkholderia phytofirmans (strain DSM 17436 / LMG 22146 / PsJN) (Burkholderia phytofirmans): hemE (B2T7J6)
- Paraburkholderia xenovorans (strain LB400): hemE (Q13SQ6)
- Paracidovorax citrulli (strain AAC00-1) (Acidovorax citrulli): hemE (A1TVM0)
- Paracoccus denitrificans (strain Pd 1222): hemE (A1B852)
- Paramagnetospirillum magneticum (strain ATCC 700264 / AMB-1) (Magnetospirillum magneticum): hemE (Q2VYH1)
- Parasynechococcus marenigrum (strain WH8102): hemE (Q7U645)
- Pasteurella multocida (strain Pm70): hemE (P57964)
- Pectobacterium atrosepticum (strain SCRI 1043 / ATCC BAA-672) (Erwinia carotovora subsp. atroseptica): hemE (Q6DAL7)
- Pectobacterium carotovorum subsp. carotovorum (strain PC1): hemE (C6DHS9)
- Pelobacter propionicus (strain DSM 2379 / NBRC 103807 / OttBd1): hemE (A1ALN0)
- Pelodictyon phaeoclathratiforme (strain DSM 5477 / BU-1): hemE (B4SGD6)
- Phenylobacterium zucineum (strain HLK1): hemE (B4RD11)
- Photobacterium profundum (strain SS9): hemE (Q6LLW6)
- Photorhabdus laumondii subsp. laumondii (strain DSM 15139 / CIP 105565 / TT01) (Photorhabdus luminescens subsp. laumondii): hemE (Q7N960)
- Picosynechococcus sp. (strain ATCC 27264 / PCC 7002 / PR-6) (Agmenellum quadruplicatum): hemE (B1XIF6)
- Picrophilus torridus (strain ATCC 700027 / DSM 9790 / JCM 10055 / NBRC 100828 / KAW 2/3): hemE (Q6KZ54)
- Polaromonas naphthalenivorans (strain CJ2): hemE (A1VJ58)
- Polaromonas sp. (strain JS666 / ATCC BAA-500): hemE (Q123Y6)
- Pongo abelii (Sumatran orangutan) (Pongo pygmaeus abelii): UROD (Q5RDK5)
- Prochlorococcus marinus (strain AS9601): hemE (A2BQ64)
- Prochlorococcus marinus (strain MIT 9211): hemE (A9BAY8)
- Prochlorococcus marinus (strain MIT 9215): hemE (A8G3U9)
- Prochlorococcus marinus (strain MIT 9301): hemE (A3PBV7)
- Prochlorococcus marinus (strain MIT 9303): hemE (A2CAR8)
- Prochlorococcus marinus (strain MIT 9312): hemE (Q31BV1)
- Prochlorococcus marinus (strain MIT 9313): hemE (Q7V8B4)
- Prochlorococcus marinus (strain MIT 9515): hemE (A2BVP6)
- Prochlorococcus marinus (strain NATL1A): hemE (A2C141)
- Prochlorococcus marinus (strain NATL2A): hemE (Q46LW7)
- Prochlorococcus marinus (strain SARG / CCMP1375 / SS120): hemE (Q7VBL3)
- Prochlorococcus marinus subsp. pastoris (strain CCMP1986 / NIES-2087 / MED4): hemE (Q7V2A0)
- Prosthecochloris aestuarii (strain DSM 271 / SK 413): hemE (B4S3W2)
- Proteus mirabilis (strain HI4320): hemE (B4EYT8)
- Protochlamydia amoebophila (strain UWE25): hemE (Q6MB12)
- Pseudoalteromonas atlantica (strain T6c / ATCC BAA-1087): hemE (Q15ZB1)
- Pseudoalteromonas translucida (strain TAC 125): hemE (Q3IJU2)
- Pseudomonas aeruginosa (strain ATCC 15692 / DSM 22644 / CIP 104116 / JCM 14847 / LMG 12228 / 1C / PRS 101 / PAO1): hemE (P95458)
- Pseudomonas aeruginosa (strain LESB58): hemE (B7V3C7)
- Pseudomonas aeruginosa (strain UCBPP-PA14): hemE (Q02EY3)
- Pseudomonas entomophila (strain DSM 28517 / CCUG 61470 / CECT 7985 / L48): hemE (Q1IGA3)
- Pseudomonas fluorescens (strain ATCC BAA-477 / NRRL B-23932 / Pf-5): hemE (Q4KJI4)
- Pseudomonas fluorescens (strain Pf0-1): hemE (Q3KJ97)
- Pseudomonas fluorescens (strain SBW25): hemE (C3KBH3)
- Pseudomonas paraeruginosa (strain DSM 24068 / PA7) (Pseudomonas aeruginosa (strain PA7)): hemE (A6VDF5)
- Pseudomonas putida (strain ATCC 47054 / DSM 6125 / CFBP 8728 / NCIMB 11950 / KT2440): hemE (Q88CV6)
- Pseudomonas putida (strain ATCC 700007 / DSM 6899 / JCM 31910 / BCRC 17059 / LMG 24140 / F1): hemE (A5WAA7)
- Pseudomonas putida (strain GB-1): hemE (B0KN28)
- Pseudomonas putida (strain W619): hemE (B1J2J9)
- Pseudomonas savastanoi pv. phaseolicola (strain 1448A / Race 6) (Pseudomonas syringae pv. phaseolicola (strain 1448A / Race 6)): hemE (Q48PG2)
- Pseudomonas syringae pv. syringae (strain B728a): hemE (Q4ZZD8)
- Pseudomonas syringae pv. tomato (strain ATCC BAA-871 / DC3000): hemE (Q87V23)
- Psychrobacter arcticus (strain DSM 17307 / VKM B-2377 / 273-4): hemE (Q4FRK8)
- Psychrobacter cryohalolentis (strain ATCC BAA-1226 / DSM 17306 / VKM B-2378 / K5): hemE (Q1QA45)
- Psychrobacter sp. (strain PRwf-1): hemE (A5WFU9)
- Psychromonas ingrahamii (strain DSM 17664 / CCUG 51855 / 37): hemE (A1SZJ4)
- Ralstonia nicotianae (strain ATCC BAA-1114 / GMI1000) (Ralstonia solanacearum): hemE (Q8XU90)
- Ralstonia pickettii (strain 12J): hemE (B2UGT5)
- Rattus norvegicus (Rat): Urod (P32362)
- Rhizobium johnstonii (strain DSM 114642 / LMG 32736 / 3841) (Rhizobium leguminosarum bv. viciae): hemE (Q1MA15)
- Rhizorhabdus wittichii (strain DSM 6014 / CCUG 31198 / JCM 15750 / NBRC 105917 / EY 4224 / RW1) (Sphingomonas wittichii): hemE (A5VA70)
- Rhodobacter capsulatus (Rhodopseudomonas capsulata): hemE (P42503)
- Rhodococcus erythropolis (strain PR4 / NBRC 100887): hemE (C0ZYX0)
- Rhodococcus jostii (strain RHA1): hemE (Q0S1F6)
- Rhodococcus opacus (strain B4): hemE (C1B4A1)
- Rhodopseudomonas palustris (strain BisA53): hemE (Q07S20)
- Rhodopseudomonas palustris (strain BisB5): hemE (Q132J9)
- Rhodopseudomonas palustris (strain HaA2): hemE (Q2ISV3)
- Rhodospirillum rubrum (strain ATCC 11170 / ATH 1.1.1 / DSM 467 / LMG 4362 / NCIMB 8255 / S1): hemE (Q2RN85)
- Rickettsia africae (strain ESF-5): hemE (C3PM28)
- Rickettsia akari (strain Hartford): hemE (A8GQC1)
- Rickettsia bellii (strain OSU 85-389): hemE (A8GYD8)
- Rickettsia bellii (strain RML369-C): hemE (Q1RGK4)
- Rickettsia canadensis (strain McKiel): hemE (A8F0B3)
- Rickettsia conorii (strain ATCC VR-613 / Malish 7): hemE (Q92FV3)
- Rickettsia felis (strain ATCC VR-1525 / URRWXCal2) (Rickettsia azadi): hemE (Q4UJN8)
- Rickettsia massiliae (strain Mtu5): hemE (A8F331)
- Rickettsia peacockii (strain Rustic): hemE (C4K2Z1)
- Rickettsia prowazekii (strain Madrid E): hemE (Q9ZC83)
- Rickettsia rickettsii (strain Iowa): hemE (B0BVQ6)
- Rickettsia rickettsii (strain Sheila Smith): hemE (A8GU66)
- Rickettsia typhi (strain ATCC VR-144 / Wilmington): hemE (Q68VM8)
- Roseiflexus castenholzii (strain DSM 13941 / HLO8): hemE (A7NKU6)
- Roseiflexus sp. (strain RS-1): hemE (A5UU35)
- Roseobacter denitrificans (strain ATCC 33942 / OCh 114) (Erythrobacter sp. (strain OCh 114)) (Roseobacter denitrificans): hemE (Q16AR3)
- Ruegeria pomeroyi (strain ATCC 700808 / DSM 15171 / DSS-3) (Silicibacter pomeroyi): hemE (Q5LMB5)
- Ruegeria sp. (strain TM1040) (Silicibacter sp.): hemE (Q1GDK6)
- Ruthia magnifica subsp. Calyptogena magnifica: hemE (A1AXS4)
- Saccharomyces cerevisiae (strain ATCC 204508 / S288c) (Baker's yeast): HEM12 (P32347)
- Saccharophagus degradans (strain 2-40 / ATCC 43961 / DSM 17024): hemE (Q21H88)
- Saccharopolyspora erythraea (strain ATCC 11635 / DSM 40517 / JCM 4748 / NBRC 13426 / NCIMB 8594 / NRRL 2338): hemE (A4FAS3)
- Salinibacter ruber (strain DSM 13855 / M31): hemE (Q2S1W0)
- Salinispora tropica (strain ATCC BAA-916 / DSM 44818 / JCM 13857 / NBRC 105044 / CNB-440): hemE (A4X548)
- Salmonella agona (strain SL483): hemE (B5F1I0)
- Salmonella arizonae (strain ATCC BAA-731 / CDC346-86 / RSK2980): hemE (A9MHD2)
- Salmonella choleraesuis (strain SC-B67): hemE (Q57H58)
- Salmonella dublin (strain CT_02021853): hemE (B5FQL2)
- Salmonella enteritidis PT4 (strain P125109): hemE (B5QYF2)
- Salmonella gallinarum (strain 287/91 / NCTC 13346): hemE (B5RFI7)
- Salmonella heidelberg (strain SL476): hemE (B4TCT6)
- Salmonella newport (strain SL254): hemE (B4T0Z9)
- Salmonella paratyphi A (strain AKU_12601): hemE (B5BJR6)
- Salmonella paratyphi A (strain ATCC 9150 / SARB42): hemE (Q5PKA3)
- Salmonella paratyphi B (strain ATCC BAA-1250 / SPB7): hemE (A9N0K9)
- Salmonella paratyphi C (strain RKS4594): hemE (C0Q2S9)
- Salmonella schwarzengrund (strain CVM19633): hemE (B4TQK7)
- Salmonella typhi: hemE (Q8Z329)
- Salmonella typhimurium (strain LT2 / SGSC1412 / ATCC 700720): hemE (Q9L9I4)
- Schizosaccharomyces pombe (strain 972 / ATCC 24843) (Fission yeast): hem12 (Q9USJ5)
- Serratia proteamaculans (strain 568): hemE (A8G8F7)
- Shewanella amazonensis (strain ATCC BAA-1098 / SB2B): hemE (A1S2J2)
- Shewanella baltica (strain OS155 / ATCC BAA-1091): hemE (A3CZN2)
- Shewanella baltica (strain OS185): hemE (A6WTA5)
- Shewanella baltica (strain OS195): hemE (A9L5A8)
- Shewanella baltica (strain OS223): hemE (B8E642)
- Shewanella denitrificans (strain OS217 / ATCC BAA-1090 / DSM 15013): hemE (Q12S16)
- Shewanella frigidimarina (strain NCIMB 400): hemE (Q088H1)
- Shewanella halifaxensis (strain HAW-EB4): hemE (B0TR87)
- Shewanella loihica (strain ATCC BAA-1088 / PV-4): hemE (A3QIJ0)
- Shewanella oneidensis (strain ATCC 700550 / JCM 31522 / CIP 106686 / LMG 19005 / NCIMB 14063 / MR-1): hemE (Q8EJM8)
- Shewanella pealeana (strain ATCC 700345 / ANG-SQ1): hemE (A8GZL8)
- Shewanella piezotolerans (strain WP3 / JCM 13877): hemE (B8CTX5)
- Shewanella putrefaciens (strain CN-32 / ATCC BAA-453): hemE (A4YAY4)
- Shewanella sediminis (strain HAW-EB3): hemE (A8FQD0)
- Shewanella sp. (strain ANA-3): hemE (A0KSA9)
- Shewanella sp. (strain MR-4): hemE (Q0HN48)
- Shewanella sp. (strain MR-7): hemE (Q0HQN5)
- Shewanella sp. (strain W3-18-1): hemE (A1RFE3)
- Shewanella woodyi (strain ATCC 51908 / MS32): hemE (B1KN91)
- Shigella boydii serotype 18 (strain CDC 3083-94 / BS512): hemE (B2TWI4)
- Shigella boydii serotype 4 (strain Sb227): hemE (Q31U00)
- Shigella dysenteriae serotype 1 (strain Sd197): hemE (Q32AH0)
- Shigella flexneri: hemE (Q83PB7)
- Shigella flexneri serotype 5b (strain 8401): hemE (Q0SY03)
- Shigella sonnei (strain Ss046): hemE (Q3YUY7)
- Sinorhizobium fredii (strain NBRC 101917 / NGR234): hemE (C3MB70)
- Sinorhizobium medicae (strain WSM419) (Ensifer medicae): hemE (A6UEF2)
- Sodalis glossinidius (strain morsitans): hemE (Q2NWR2)
- Solibacter usitatus (strain Ellin6076): hemE (Q01W10)
- Sorangium cellulosum (strain So ce56) (Polyangium cellulosum (strain So ce56)): hemE (A9FZW7)
- Sphingopyxis alaskensis (strain DSM 13593 / LMG 18877 / RB2256) (Sphingomonas alaskensis): hemE (Q1GP74)
- Staphylococcus aureus (strain COL): hemE (Q5HEU2)
- Staphylococcus aureus (strain JH1): hemE (A6U2T7)
- Staphylococcus aureus (strain JH9): hemE (A5ITZ9)
- Staphylococcus aureus (strain MRSA252): hemE (Q6GFM3)
- Staphylococcus aureus (strain MSSA476): hemE (Q6G8A2)
- Staphylococcus aureus (strain MW2): hemE (P67421)
- Staphylococcus aureus (strain Mu3 / ATCC 700698): hemE (A7X3T8)
- Staphylococcus aureus (strain Mu50 / ATCC 700699): hemE (P67419)
- Staphylococcus aureus (strain N315): hemE (P67420)
- Staphylococcus aureus (strain NCTC 8325 / PS 47): hemE (Q2FXA3)
- Staphylococcus aureus (strain Newman): hemE (A6QI15)
- Staphylococcus aureus (strain USA300 / TCH1516): hemE (A8YY02)
- Staphylococcus aureus (strain USA300): hemE (Q2FFR2)
- Staphylococcus aureus (strain bovine RF122 / ET3-1): hemE (Q2YU05)
- Staphylococcus carnosus (strain TM300): hemE (B9DN00)
- Staphylococcus epidermidis (strain ATCC 12228 / FDA PCI 1200): hemE (Q8CNS0)
- Staphylococcus epidermidis (strain ATCC 35984 / DSM 28319 / BCRC 17069 / CCUG 31568 / BM 3577 / RP62A): hemE (Q5HNA4)
- Staphylococcus haemolyticus (strain JCSC1435): hemE (Q4L7D8)
- Staphylococcus saprophyticus subsp. saprophyticus (strain ATCC 15305 / DSM 20229 / NCIMB 8711 / NCTC 7292 / S-41): hemE (Q49YM7)
- Streptomyces avermitilis (strain ATCC 31267 / DSM 46492 / JCM 5070 / NBRC 14893 / NCIMB 12804 / NRRL 8165 / MA-4680): hemE (Q82KY4)
- Streptomyces coelicolor (strain ATCC BAA-471 / A3(2) / M145): hemE (O69861)
- Streptomyces griseus subsp. griseus (strain JCM 4626 / CBS 651.72 / NBRC 13350 / KCC S-0626 / ISP 5235): hemE (B1VWH6)
- Sulfurimonas denitrificans (strain ATCC 33889 / DSM 1251) (Thiomicrospira denitrificans (strain ATCC 33889 / DSM 1251)): hemE (Q30SW8)
- Sulfurovum sp. (strain NBC37-1): hemE (A6QAQ4)
- Synechococcus elongatus (strain ATCC 33912 / PCC 7942 / FACHB-805) (Anacystis nidulans R2): hemE (P16891)
- Synechococcus sp. (strain ATCC 27144 / PCC 6301 / SAUG 1402/1) (Anacystis nidulans): hemE (Q5N4W6)
- Synechococcus sp. (strain CC9311): hemE (Q0I8Y1)
- Synechococcus sp. (strain CC9605): hemE (Q3AKV7)
- Synechococcus sp. (strain CC9902): hemE (Q3AYE3)
- Synechococcus sp. (strain JA-2-3B'a(2-13)) (Cyanobacteria bacterium Yellowstone B-Prime): hemE (Q2JKH3)
- Synechococcus sp. (strain JA-3-3Ab) (Cyanobacteria bacterium Yellowstone A-Prime): hemE (Q2JX97)
- Synechococcus sp. (strain RCC307): hemE (A5GSG3)
- Synechococcus sp. (strain WH7803): hemE (A5GJR6)
- Synechocystis sp. (strain ATCC 27184 / PCC 6803 / Kazusa): hemE (P54224)
- Syntrophotalea carbinolica (strain DSM 2380 / NBRC 103641 / GraBd1) (Pelobacter carbinolicus): hemE (Q3A6H9)
- Teredinibacter turnerae (strain ATCC 39867 / T7901): hemE (C5BRJ3)
- Thermobifida fusca (strain YX): hemE (Q47NN7)
- Thermodesulfovibrio yellowstonii (strain ATCC 51303 / DSM 11347 / YP87): hemE (B5YK82)
- Thermoplasma acidophilum (strain ATCC 25905 / DSM 1728 / JCM 9062 / NBRC 15155 / AMRC-C165): hemE (Q9HLB9)
- Thermosynechococcus vestitus (strain NIES-2133 / IAM M-273 / BP-1): hemE (Q8DKW0)
- Thermus thermophilus (strain ATCC 27634 / DSM 579 / HB8): hemE (Q5SKP2)
- Thermus thermophilus (strain ATCC BAA-163 / DSM 7039 / HB27): hemE (Q72L31)
- Thioalkalivibrio sulfidiphilus (strain HL-EbGR7): hemE (B8GPU3)
- Tolumonas auensis (strain DSM 9187 / NBRC 110442 / TA 4): hemE (C4LAY4)
- Trichlorobacter lovleyi (strain ATCC BAA-1151 / DSM 17278 / SZ) (Geobacter lovleyi): hemE (B3EAR8)
- Trichodesmium erythraeum (strain IMS101): hemE (Q114U6)
- Trichormus variabilis (strain ATCC 29413 / PCC 7937) (Anabaena variabilis): hemE (Q3MC76)
- Tropheryma whipplei (strain TW08/27) (Whipple's bacillus): hemE (Q83H92)
- Tropheryma whipplei (strain Twist) (Whipple's bacillus): hemE (Q83FJ0)
- Variovorax paradoxus (strain S110): hemE (C5CLI6)
- Verminephrobacter eiseniae (strain EF01-2): hemE (A1WDU6)
- Vesicomyosocius okutanii subsp. Calyptogena okutanii (strain HA): hemE (A5CVK5)
- Vibrio campbellii (strain ATCC BAA-1116): hemE (A7N075)
- Vibrio cholerae serotype O1 (strain ATCC 39315 / El Tor Inaba N16961): hemE (Q9KV26)
- Vibrio cholerae serotype O1 (strain ATCC 39541 / Classical Ogawa 395 / O395): hemE (A5F3N0)
- Vibrio parahaemolyticus serotype O3:K6 (strain RIMD 2210633): hemE (Q87KR0)
- Vibrio vulnificus (strain CMCP6): hemE (Q8DD14)
- Vibrio vulnificus (strain YJ016): hemE (Q7MGS7)
- Wigglesworthia glossinidia brevipalpis: hemE (Q8CWI5)
- Wolbachia pipientis subsp. Culex pipiens (strain wPip): hemE (B3CM33)
- Wolbachia pipientis wMel: hemE (Q73GC9)
- Wolbachia sp. subsp. Brugia malayi (strain TRS): hemE (Q5GTT1)
- Wolbachia sp. subsp. Drosophila simulans (strain wRi): hemE (C0R449)
- Wolinella succinogenes (strain ATCC 29543 / DSM 1740 / CCUG 13145 / JCM 31913 / LMG 7466 / NCTC 11488 / FDC 602W) (Vibrio succinogenes): hemE (Q7MAA5)
- Xanthomonas campestris pv. campestris (strain 8004): hemE (Q4UX89)
- Xanthomonas campestris pv. campestris (strain ATCC 33913 / DSM 3586 / NCPPB 528 / LMG 568 / P 25): hemE (Q8P6X1)
- Xanthomonas campestris pv. campestris (strain B100): hemE (B0RQC7)
- Xanthomonas citri pv. citri (strain 306): hemE (Q8PI85)
- Xanthomonas euvesicatoria pv. vesicatoria (strain 85-10) (Xanthomonas campestris pv. vesicatoria): hemE (Q3BQR9)
- Xanthomonas oryzae pv. oryzae (strain KACC10331 / KXO85): hemE (Q5H3H5)
- Xanthomonas oryzae pv. oryzae (strain MAFF 311018): hemE (Q2P6D1)
- Xanthomonas oryzae pv. oryzae (strain PXO99A): hemE (B2SKP7)
- Xylella fastidiosa (strain 9a5c): hemE (Q9PDP7)
- Xylella fastidiosa (strain M12): hemE (B0U6C5)
- Xylella fastidiosa (strain M23): hemE (B2I9F9)
- Xylella fastidiosa (strain Temecula1 / ATCC 700964): hemE (Q87DV0)
- Yersinia enterocolitica serotype O:8 / biotype 1B (strain NCTC 13174 / 8081): hemE (A1JIJ1)
- Yersinia pestis: hemE (Q8ZAQ7)
- Yersinia pestis (strain Pestoides F): hemE (A4TS20)
- Yersinia pestis bv. Antiqua (strain Angola): hemE (A9R8D5)
- Yersinia pestis bv. Antiqua (strain Antiqua): hemE (Q1C1V3)
- Yersinia pestis bv. Antiqua (strain Nepal516): hemE (Q1CN66)
- Yersinia pseudotuberculosis serotype I (strain IP32953): hemE (Q66FP1)
- Yersinia pseudotuberculosis serotype IB (strain PB1/+): hemE (B2K124)
- Yersinia pseudotuberculosis serotype O:1b (strain IP 31758): hemE (A7FNH2)
- Yersinia pseudotuberculosis serotype O:3 (strain YPIII): hemE (B1JJL0)
- Zea mays (Maize): LES22 (O81220)
